# Cacodylate
KEGG compound C07308
Also called: Dimethylarsinate

Properties:
* Formula: C2H7AsO2
* Exact mass: 137.9662
* Mol weight: 138.00

Pathways:
* Chemical carcinogenesis - reactive oxygen species (map05208)

Classification:
* Pesticides > Pesticides > Herbicides > Arsenical herbicides

Cross-references:
* CAS: 75-60-5
* PubChem: 9516
* KNApSAcK: C00033777
* PDB-CCD: CAC[PDBj] CAD[PDBj]
* NIKKAJI: J2.395G
